Organism: Haemophilus ducreyi 35000HP
Source: RegPrecise 3
Regulator type: Transcription factor
Regulation mode: repressor
Size: 4 genes in 2 operons
Method: comparative genomics reconstruction; positions are relative to the first gene's start codon

Regulated operons:
- nrdG-nrdD. Sites: ACACAATATATTGTGT at -62 (score 5.7); TAACTATATATAGTAA at -30 (score 4.9). Genes: nrdG (HD0394): Ribonucleotide reductase of class III (anaerobic), activating protein (EC 1.97.1.4); nrdD (HD0393): Ribonucleotide reductase of class III (anaerobic), large subunit (EC 1.17.4.2).
- nrdA-nrdB. Sites: AAACCATATCTTGTAC at -78 (score 4.6); CCACAACATATAGTGG at -47 (score 5.1). Genes: nrdA (HD1731): Ribonucleotide reductase of class Ia (aerobic), alpha subunit (EC 1.17.4.1); nrdB (HD1732): Ribonucleotide reductase of class Ia (aerobic), beta subunit (EC 1.17.4.1).

Regulon: NrdR regulon
Biological process: Deoxyribonucleotide biosynthesis
Effector: Deoxyribonucleotides
Regulator family: NrdR
Regulator locus tag: HD1374
Regulog: NrdR - Pasteurellales
